MNXR161898: Phospholipid: diacylglycerol acyltransferase (16:0/20:5(5Z,8Z,11Z,14Z,17Z)/20:4(5Z,8Z,11Z,14Z))

Reaction: 1,2-Diacyl-sn-glycerol(16:0/20:5(5Z,8Z,11Z,14Z,17Z)) + Phosphatidylethanolamine(22:6(4Z,7Z,10Z,13Z,16Z,19Z)/20:4(5Z,8Z,11Z,14Z)) = 1-22:6(4Z,7Z,10Z,13Z,16Z,19Z)-2-lysophosphatidylethanolamine + Triacylglycerol (16:0/20:5(5Z,8Z,11Z,14Z,17Z)/20:4(5Z,8Z,11Z,14Z))
Not balanced or not checked.

The same reaction in each source database:
- BiGG PLDAGAT_PALM_EPA_ARA_PE_16_c (Phospholipid: diacylglycerol acyltransferase (16:0/20:5(5Z,8Z,11Z,14Z,17Z)/20:4(5Z,8Z,11Z,14Z))): 1-22:6(4Z,7Z,10Z,13Z,16Z,19Z)-2-lysophosphatidylethanolamine + Triacylglycerol (16:0/20:5(5Z,8Z,11Z,14Z,17Z)/20:4(5Z,8Z,11Z,14Z)) = 1,2-Diacyl-sn-glycerol(16:0/20:5(5Z,8Z,11Z,14Z,17Z)) + Phosphatidylethanolamine(22:6(4Z,7Z,10Z,13Z,16Z,19Z)/20:4(5Z,8Z,11Z,14Z))
